MNXR105584: Amino Acid-Polyamine-Organocation (APC)

Reaction: L-valine [side 1] + L-cysteine [side 2] = L-valine [side 2] + L-cysteine [side 1]
Mass and charge balanced. Transport between compartments.
EC numbers: 2.A.3.8.1

The same reaction in each source database:
- BiGG r1638 (Amino Acid-Polyamine-Organocation (APC)): L-Cysteine [cytosol] + L-Valine [extracellular] = L-Valine [cytosol] + L-Cysteine [extracellular]
- VMH r1638: L-cysteine [extracellular] + L-valine [cytosol] => L-cysteine [cytosol] + L-valine [extracellular]
